Pathway figure: Inflammasome-mediated signal transduction pathway
Paper: Targeting nuclear acid-mediated immunity in cancer immune checkpoint inhibitor therapies. Miaoqin Chen, et al. Signal Transduct Target Ther. 2020;5:270. PMC7677403, F4
Text mining of the figure suggests these Homo sapiens genes: CD4, TLR3, NLRP3, IFI16, AIM2, CASP1, IRF3, IRF7
Text mining of the figure suggests these Mus musculus genes: Cd4, Tlr3, Nlrp3, Aim2, Casp1, Irf3, Irf7

Caption: Inflammasome-mediated signal transduction pathway. The DNA sensor AIM2 and IFI16 is composed of an N terminal pyrin domain and C terminal HIN-200 domain. Cytosolic DNA induces activation of AIM2 or IFI16. The HIN-200 domain interacts with DNA, while the pyrin domain binds to the pyrin domain of ASC. CARD of ASC binds the CARD of pro-caspase-1, which activates caspase-1. Activated caspase-1 drives cleavage of pro-IL-1β, pro-IL-18, and Gasdermin D. In addition, activated IFI16 can recruit STING to activate IRF3 and NFκB to induce type I interferon
